MNXR162416: Purine-nucleoside phosphorylase(5MTI)

Reaction: 5-Methylthioinosine (MNXM1091988) + phosphate (MNXM9) = 5-(methylsulfanyl)-alpha-D-ribose 1-phosphate (MNXM1363840) + hypoxanthine (MNXM732487)
Not balanced or not checked.

The same reaction in each source database:
- BiGG PUNP8_1 (Purine-nucleoside phosphorylase(5MTI)): Hypoxanthine + 5-Methylthio-5-deoxy-D-ribose 1-phosphate = Phosphate + 5-Methylthioinosine
